protein N-glycosylation processing phase (mammalian)

Organism: Homo sapiens
Source: HumanCyc (gene list; steps from MetaCyc)

Reactions in order:
1. Glc3Man9(GlcNAc)2-[protein] + H2O => Glc2Man9(GlcNAc)2-[protein] + β-D-glucopyranose (EC 3.2.1.106; 3.2.1.106-RXN)
   enzyme: mannosyl-oligosaccharide α-1,2-glucosidase, encoded by MOGS; located in extracellular space, endoplasmic reticulum membrane, endoplasmic reticulum
2. Glc2Man9(GlcNAc)2-[protein] + H2O => GlcMan9(GlcNAc)2-[protein] + α-D-glucopyranose (EC 3.2.1.207; RXN-18907)
   enzyme: Glc2Man9GlcNAc2 α-1,3-glucosidase, encoded by PRKCSH + GANAB; activated by 6-bromo-4-cyclohexene-1,2,3-triol, 1-deoxynojirimycin; inhibited by castanospermine; located in endoplasmic reticulum
3. GlcMan9(GlcNAc)2-[protein] + H2O => Man9GlcNAc2-[protein]  (isomer 9A1,2,3B1,2,3) + α-D-glucopyranose (EC 3.2.1.207; RXN-18908)
   enzyme: Glc1Man9GlcNAc2 α-1,3-glucosidase, encoded by PRKCSH + GANAB; activated by 6-bromo-4-cyclohexene-1,2,3-triol, castanospermine, 1-deoxynojirimycin; located in endoplasmic reticulum
4. Man9GlcNAc2-[protein]  (isomer 9A1,2,3B1,2,3) + H2O => Man8(GlcNAc)2-[protein] (isomer 8A1,2,3B1,3) + β-D-mannopyranose (EC 3.2.1.209; RXN-18909)
   enzyme: endoplasmic reticulum mannosyl-oligosaccharide 1,2-α-mannosidase, encoded by MAN1B1; cofactors: Ca2+; inhibited by 1-deoxymannojirimycin, kifunensine; located in extracellular space, endoplasmic reticulum, Golgi apparatus, endoplasmic reticulum membrane, Golgi membrane
5. Man8(GlcNAc)2-[protein] (isomer 8A1,2,3B1,3) + H2O => Man7(GlcNAc)2-protein (isomer 7A1,2,3B1) + β-D-mannopyranose (RXN-18926)
   enzyme: Man8GlcNAc2 isomer 8A1,2,3B1,3 1,2-α-mannosidase, encoded by MAN1A2; located in extracellular space, endoplasmic reticulum, Golgi membrane, Golgi apparatus
   enzyme: Man8GlcNAc2 isomer 8A1,2,3B1,3 1,2-α-mannosidase, encoded by MAN1C1; cofactors: Ca2+; inhibited by kifunensine, 1-deoxymannojirimycin; located in extracellular space, endoplasmic reticulum, Golgi membrane, Golgi apparatus
6. Man7(GlcNAc)2-protein (isomer 7A1,2,3B1) + H2O => Man6(GlcNAc)2-[protein] (isomer 6A1,2,3) + β-D-mannopyranose (RXN-18929)
   enzyme: Man7GlcNAc2 isomer 7A1,2,3B1 1,2-α-mannosidase, encoded by MAN1C1; cofactors: Ca2+; inhibited by 1-deoxymannojirimycin, kifunensine; located in extracellular space, endoplasmic reticulum, Golgi membrane, Golgi apparatus
   enzyme: Man7GlcNAc2 isomer 7A1,2,3B1 1,2-α-mannosidase, encoded by MAN1A2; located in extracellular space, endoplasmic reticulum, Golgi membrane, Golgi apparatus
7. Man8(GlcNAc)2-[protein] (isomer 8A1,2,3B1,3) + H2O => Man7(GlcNAc)2-[protein] (isomer 7A1,2,3B3) + β-D-mannopyranose (EC 3.2.1.210; RXN-18916)
   enzyme: Man8GlcNAc2 isomer 8A1,2,3B1,3 1,2-α-mannosidase, encoded by MAN1A2; located in extracellular space, endoplasmic reticulum, Golgi membrane, Golgi apparatus
   enzyme: Man8GlcNAc2 isomer 8A1,2,3B1,3 1,2-α-mannosidase, encoded by MAN1A1; cofactors: Ca2+; inhibited by 1-deoxymannojirimycin, kifunensine; located in extracellular space, cytosol, cytoplasm, Golgi membrane, endoplasmic reticulum, Golgi apparatus
   follows step 4
8. Man7(GlcNAc)2-[protein] (isomer 7A1,2,3B3) + H2O => Man6(GlcNAc)2-[protein] (isomer 6A1,2,3) + β-D-mannopyranose (EC 3.2.1.113; RXN-18917)
   enzyme: Man7GlcNAc2 isomer 7A1,2,3B3 1,2-α-mannosidase, encoded by MAN1A2; located in extracellular space, endoplasmic reticulum, Golgi membrane, Golgi apparatus
   enzyme: Man7GlcNAc2 isomer 7A1,2,3B3 1,2-α-mannosidase, encoded by MAN1A1; cofactors: Ca2+; inhibited by kifunensine, 1-deoxymannojirimycin; located in extracellular space, cytosol, cytoplasm, Golgi membrane, endoplasmic reticulum, Golgi apparatus
9. Man6(GlcNAc)2-[protein] (isomer 6A1,2,3) + H2O => Man5(GlcNAc)2-[protein] (isomer 5A1,2) + β-D-mannopyranose (RXN-18918)
   enzyme: Man6GlcNAc2 isomer 6A1,2,3 1,2-α-mannosidase, encoded by MAN1A2; located in extracellular space, endoplasmic reticulum, Golgi membrane, Golgi apparatus
   enzyme: Man6GlcNAc2 isomer 6A1,2,3 1,2-α-mannosidase, encoded by MAN1C1; cofactors: Ca2+; inhibited by 1-deoxymannojirimycin, kifunensine; located in extracellular space, endoplasmic reticulum, Golgi membrane, Golgi apparatus
   follows step 6
10. Man9GlcNAc2-[protein]  (isomer 9A1,2,3B1,2,3) + H2O => Man8(GlcNAc)2-[protein] (isomer 8A1,2,3B1,2) + β-D-mannopyranose (RXN-18922)
   enzyme: Man9GlcNAc2 1,2-α-mannosidase, encoded by MAN1C1; cofactors: Ca2+; inhibited by kifunensine, 1-deoxymannojirimycin; located in extracellular space, endoplasmic reticulum, Golgi membrane, Golgi apparatus
   follows step 3
11. GlcMan9(GlcNAc)2-[protein] + H2O => Man8(GlcNAc)2-[protein] (isomer 8A1,2,3B1,2) + D-glucosyl-α(1→3)- α-D-mannose (EC 3.2.1.130; 3.2.1.130-RXN)
   enzyme: glycoprotein endo-α-1,2-mannosidase, encoded by MANEA; located in Golgi apparatus, Golgi membrane
   follows step 2
12. Man8(GlcNAc)2-[protein] (isomer 8A1,2,3B1,2) + H2O => Man7(GlcNAc)2-[protein] (isomer 7A1,2B1,2) + β-D-mannopyranose (EC 3.2.1.113; RXN-18930)
   enzyme: Man8GlcNAc2 isomer 8A1,2,3B1,2 1,2-α-mannosidase, encoded by MAN1C1; cofactors: Ca2+; inhibited by 1-deoxymannojirimycin, kifunensine; located in extracellular space, endoplasmic reticulum, Golgi membrane, Golgi apparatus
   follows step 10
13. Man7(GlcNAc)2-[protein] (isomer 7A1,2B1,2) + H2O => Man6(GlcNAc)2-[protein] (isomer 6A1,2B2) + β-D-mannopyranose (EC 3.2.1.113; RXN-18931)
   enzyme: Man7GlcNAc2 isomer 7A1,2B1,2 1,2-α-mannosidase, encoded by MAN1C1; cofactors: Ca2+; inhibited by 1-deoxymannojirimycin, kifunensine; located in extracellular space, endoplasmic reticulum, Golgi membrane, Golgi apparatus
14. Man9GlcNAc2-[protein]  (isomer 9A1,2,3B1,2,3) + H2O => Man8(GlcNAc)2-[protein] (isomer 8A1,2,3B2,3) + β-D-mannopyranose (EC 3.2.1.113; RXN-18923)
   follows step 3
15. Man8(GlcNAc)2-[protein] (isomer 8A1,2,3B2,3) + H2O => Man7GlcNAc2-[protein] (isomer 7A1,2,3B2) + β-D-mannopyranose (EC 3.2.1.113; RXN-18924)
   enzyme: Man8GlcNAc2 isomer 8A1,2,3B2,3 1,2-α-mannosidase, encoded by MAN1A2; located in extracellular space, endoplasmic reticulum, Golgi membrane, Golgi apparatus
16. Man8(GlcNAc)2-[protein] (isomer 8A1,2,3B1,2) + H2O => Man7GlcNAc2-[protein] (isomer 7A1,2,3B2) + β-D-mannopyranose (RXN-18919)
   enzyme: Man8GlcNAc2 isomer 8A1,2,3B1,2 1,2-α-mannosidase, encoded by MAN1C1; cofactors: Ca2+; inhibited by 1-deoxymannojirimycin, kifunensine; located in extracellular space, endoplasmic reticulum, Golgi membrane, Golgi apparatus
   enzyme: Man8GlcNAc2 isomer 8A1,2,3B1,2 1,2-α-mannosidase, encoded by MAN1A2; located in extracellular space, endoplasmic reticulum, Golgi membrane, Golgi apparatus
   follows step 10, 11
17. Man7GlcNAc2-[protein] (isomer 7A1,2,3B2) + H2O => Man6(GlcNAc)2-[protein] (isomer 6A1,2B2) + β-D-mannopyranose (RXN-18920)
   enzyme: Man7GlcNAc2 isomer 7A1,2,3B2 1,2-α-mannosidase, encoded by MAN1A2; located in extracellular space, endoplasmic reticulum, Golgi membrane, Golgi apparatus
   enzyme: Man7GlcNAc2 isomer 7A1,2,3B2 1,2-α-mannosidase, encoded by MAN1C1; cofactors: Ca2+; inhibited by kifunensine, 1-deoxymannojirimycin; located in extracellular space, endoplasmic reticulum, Golgi membrane, Golgi apparatus
   follows step 15
18. Man6(GlcNAc)2-[protein] (isomer 6A1,2B2) + H2O => Man5(GlcNAc)2-[protein] (isomer 5A1,2) + β-D-mannopyranose (RXN-18921)
   enzyme: Man6GlcNAc2 isomer 6A1,2B2 1,2-α-mannosidase, encoded by MAN1C1; cofactors: Ca2+; inhibited by 1-deoxymannojirimycin, kifunensine; located in extracellular space, endoplasmic reticulum, Golgi membrane, Golgi apparatus
   follows step 13
19. Man7(GlcNAc)2-protein (isomer 7A1,2,3B1) + H2O => Man6(GlcNAc)2-[protein] (isomer 6A1,2B1) + β-D-mannopyranose (EC 3.2.1.113; RXN-18927)
   enzyme: Man7GlcNAc2 isomer 7A1,2,3B1 1,2-α-mannosidase, encoded by MAN1C1; cofactors: Ca2+; inhibited by 1-deoxymannojirimycin, kifunensine; located in extracellular space, endoplasmic reticulum, Golgi membrane, Golgi apparatus
   follows step 5
20. Man6(GlcNAc)2-[protein] (isomer 6A1,2B1) + H2O => Man5(GlcNAc)2-[protein] (isomer 5A1,2) + β-D-mannopyranose (EC 3.2.1.113; RXN-18928)
   enzyme: Man6GlcNAc2 isomer 6A1,2B1 1,2-α-mannosidase, encoded by MAN1C1; cofactors: Ca2+; inhibited by 1-deoxymannojirimycin, kifunensine; located in extracellular space, endoplasmic reticulum, Golgi membrane, Golgi apparatus

Genes (9): MOGS, PRKCSH, GANAB, MAN1B1, MAN1A2, MAN1C1, MAN1A1, MANEA, EDEM1

Identifier: PWY-7919
Pathway class: Protein Glycosylation
Linked pathways: Glc3Man9(GlcNAc)2-[protein] -> dolichyl-diphosphooligosaccharide biosynthesis
Expected taxonomic range: Viridiplantae; Metazoa
